BioModels BIOMD0000000595: Capuani2015 - Binding of Cbl and Grb2 to EGFR (Early Activation Model - EAM) (part 5 of 6)

Organism: Homo sapiens
Publication: PMID 26264748
Annotated as: GO:0007173

989. Di12UU partner binds ligand: Di12UU <=> Da12UU
   modifiers: L (raises the rate), Di12UU
   rate = kb * Di12UU * L
990. Di12CU partner binds ligand: Di12CU <=> Da12CU
   modifiers: L (raises the rate), Di12CU
   rate = kb * Di12CU * L
991. Di12LU partner binds ligand: Di12LU <=> Da12LU
   modifiers: L (raises the rate), Di12LU
   rate = kb * Di12LU * L
992. Di12UG partner binds ligand: Di12UG <=> Da12UG
   modifiers: L (raises the rate), Di12UG
   rate = kb * Di12UG * L
993. Di12UL partner binds ligand: Di12UL <=> Da12UL
   modifiers: L (raises the rate), Di12UL
   rate = kb * Di12UL * L
994. Di12CG partner binds ligand: Di12CG <=> Da12CG
   modifiers: L (raises the rate), Di12CG
   rate = kb * Di12CG * L
995. Di12CC partner binds ligand: Di12CC <=> Da12CC
   modifiers: L (raises the rate), Di12CC
   rate = kb * Di12CC * L
996. Di12LG partner binds ligand: Di12LG <=> Da12LG
   modifiers: L (raises the rate), Di12LG
   rate = kb * Di12LG * L
997. Di00UU binds ligand: Di00UU + L <=> DiL00UU
   modifiers: Di00UU, L
   rate = kb * Di00UU * L
998. Di10UU binds ligand: Di10UU + L <=> DiL10UU
   modifiers: Di10UU, L
   rate = kb * Di10UU * L
999. Di10CU binds ligand: Di10CU + L <=> DiL10CU
   modifiers: Di10CU, L
   rate = kb * Di10CU * L
1000. Di10LU binds ligand: Di10LU + L <=> DiL10LU
   modifiers: Di10LU, L
   rate = kb * Di10LU * L
1001. Di01UU binds ligand: Di01UU + L <=> DiL01UU
   modifiers: Di01UU, L
   rate = kb * Di01UU * L
1002. Di01UG binds ligand: Di01UG + L <=> DiL01UG
   modifiers: Di01UG, L
   rate = kb * Di01UG * L
1003. Di01UL binds ligand: Di01UL + L <=> DiL01UL
   modifiers: Di01UL, L
   rate = kb * Di01UL * L
1004. Di11UU binds ligand: Di11UU + L <=> DiL11UU
   modifiers: Di11UU, L
   rate = kb * Di11UU * L
1005. Di11CU binds ligand: Di11CU + L <=> DiL11CU
   modifiers: Di11CU, L
   rate = kb * Di11CU * L
1006. Di11LU binds ligand: Di11LU + L <=> DiL11LU
   modifiers: Di11LU, L
   rate = kb * Di11LU * L
1007. Di11UG binds ligand: Di11UG + L <=> DiL11UG
   modifiers: Di11UG, L
   rate = kb * Di11UG * L
1008. Di11UL binds ligand: Di11UL + L <=> DiL11UL
   modifiers: Di11UL, L
   rate = kb * Di11UL * L
1009. Di11CG binds ligand: Di11CG + L <=> DiL11CG
   modifiers: Di11CG, L
   rate = kb * Di11CG * L
1010. Di11CC binds ligand: Di11CC + L <=> DiL11CC
   modifiers: Di11CC, L
   rate = kb * Di11CC * L
1011. Di11LG binds ligand: Di11LG + L <=> DiL11LG
   modifiers: Di11LG, L
   rate = kb * Di11LG * L
1012. Di02UU binds ligand: Di02UU + L <=> DiL02UU
   modifiers: Di02UU, L
   rate = kb * Di02UU * L
1013. Di02UG binds ligand: Di02UG + L <=> DiL02UG
   modifiers: Di02UG, L
   rate = kb * Di02UG * L
1014. Di02UL binds ligand: Di02UL + L <=> DiL02UL
   modifiers: Di02UL, L
   rate = kb * Di02UL * L
1015. Di12UU binds ligand: Di12UU + L <=> DiL12UU
   modifiers: Di12UU, L
   rate = kb * Di12UU * L
1016. Di12CU binds ligand: Di12CU + L <=> DiL12CU
   modifiers: Di12CU, L
   rate = kb * Di12CU * L
1017. Di12LU binds ligand: Di12LU + L <=> DiL12LU
   modifiers: Di12LU, L
   rate = kb * Di12LU * L
1018. Di12UG binds ligand: Di12UG + L <=> DiL12UG
   modifiers: Di12UG, L
   rate = kb * Di12UG * L
1019. Di12UL binds ligand: Di12UL + L <=> DiL12UL
   modifiers: Di12UL, L
   rate = kb * Di12UL * L
1020. Di12CG binds ligand: Di12CG + L <=> DiL12CG
   modifiers: Di12CG, L
   rate = kb * Di12CG * L
1021. Di12CC binds ligand: Di12CC + L <=> DiL12CC
   modifiers: Di12CC, L
   rate = kb * Di12CC * L
1022. Di12LG binds ligand: Di12LG + L <=> DiL12LG
   modifiers: Di12LG, L
   rate = kb * Di12LG * L
1023. Da00UU binds ligand: Da00UU + L <=> DaL00UU
   modifiers: Da00UU, L
   rate = kb * Da00UU * L
1024. Da10UU binds ligand: Da10UU + L <=> DaL10UU
   modifiers: Da10UU, L
   rate = kb * Da10UU * L
1025. Da10CU binds ligand: Da10CU + L <=> DaL10CU
   modifiers: Da10CU, L
   rate = kb * Da10CU * L
1026. Da10LU binds ligand: Da10LU + L <=> DaL10LU
   modifiers: Da10LU, L
   rate = kb * Da10LU * L
1027. Da01UU binds ligand: Da01UU + L <=> DaL01UU
   modifiers: Da01UU, L
   rate = kb * Da01UU * L
1028. Da01UG binds ligand: Da01UG + L <=> DaL01UG
   modifiers: Da01UG, L
   rate = kb * Da01UG * L
1029. Da01UL binds ligand: Da01UL + L <=> DaL01UL
   modifiers: Da01UL, L
   rate = kb * Da01UL * L
1030. Da11UU binds ligand: Da11UU + L <=> DaL11UU
   modifiers: Da11UU, L
   rate = kb * Da11UU * L
1031. Da11CU binds ligand: Da11CU + L <=> DaL11CU
   modifiers: Da11CU, L
   rate = kb * Da11CU * L
1032. Da11LU binds ligand: Da11LU + L <=> DaL11LU
   modifiers: Da11LU, L
   rate = kb * Da11LU * L
1033. Da11UG binds ligand: Da11UG + L <=> DaL11UG
   modifiers: Da11UG, L
   rate = kb * Da11UG * L
1034. Da11UL binds ligand: Da11UL + L <=> DaL11UL
   modifiers: Da11UL, L
   rate = kb * Da11UL * L
1035. Da11CG binds ligand: Da11CG + L <=> DaL11CG
   modifiers: Da11CG, L
   rate = kb * Da11CG * L
1036. Da11CC binds ligand: Da11CC + L <=> DaL11CC
   modifiers: Da11CC, L
   rate = kb * Da11CC * L
1037. Da11LG binds ligand: Da11LG + L <=> DaL11LG
   modifiers: Da11LG, L
   rate = kb * Da11LG * L
1038. Da02UU binds ligand: Da02UU + L <=> DaL02UU
   modifiers: Da02UU, L
   rate = kb * Da02UU * L
1039. Da02UG binds ligand: Da02UG + L <=> DaL02UG
   modifiers: Da02UG, L
   rate = kb * Da02UG * L
1040. Da02UL binds ligand: Da02UL + L <=> DaL02UL
   modifiers: Da02UL, L
   rate = kb * Da02UL * L
1041. Da12UU binds ligand: Da12UU + L <=> DaL12UU
   modifiers: Da12UU, L
   rate = kb * Da12UU * L
1042. Da12CU binds ligand: Da12CU + L <=> DaL12CU
   modifiers: Da12CU, L
   rate = kb * Da12CU * L
1043. Da12LU binds ligand: Da12LU + L <=> DaL12LU
   modifiers: Da12LU, L
   rate = kb * Da12LU * L
1044. Da12UG binds ligand: Da12UG + L <=> DaL12UG
   modifiers: Da12UG, L
   rate = kb * Da12UG * L
1045. Da12UL binds ligand: Da12UL + L <=> DaL12UL
   modifiers: Da12UL, L
   rate = kb * Da12UL * L
1046. Da12CG binds ligand: Da12CG + L <=> DaL12CG
   modifiers: Da12CG, L
   rate = kb * Da12CG * L
1047. Da12CC binds ligand: Da12CC + L <=> DaL12CC
   modifiers: Da12CC, L
   rate = kb * Da12CC * L
1048. Da12LG binds ligand: Da12LG + L <=> DaL12LG
   modifiers: Da12LG, L
   rate = kb * Da12LG * L
1049. DiL00UU partner binds ligand: DiL00UU <=> DaL00UU
   modifiers: L (raises the rate), DiL00UU
   rate = kb * DiL00UU * L
1050. DiL10UU partner binds ligand: DiL10UU <=> DaL10UU
   modifiers: L (raises the rate), DiL10UU
   rate = kb * DiL10UU * L
1051. DiL10CU partner binds ligand: DiL10CU <=> DaL10CU
   modifiers: L (raises the rate), DiL10CU
   rate = kb * DiL10CU * L
1052. DiL10LU partner binds ligand: DiL10LU <=> DaL10LU
   modifiers: L (raises the rate), DiL10LU
   rate = kb * DiL10LU * L
1053. DiL01UU partner binds ligand: DiL01UU <=> DaL01UU
   modifiers: L (raises the rate), DiL01UU
   rate = kb * DiL01UU * L
1054. DiL01UG partner binds ligand: DiL01UG <=> DaL01UG
   modifiers: L (raises the rate), DiL01UG
   rate = kb * DiL01UG * L
1055. DiL01UL partner binds ligand: DiL01UL <=> DaL01UL
   modifiers: L (raises the rate), DiL01UL
   rate = kb * DiL01UL * L
1056. DiL11UU partner binds ligand: DiL11UU <=> DaL11UU
   modifiers: L (raises the rate), DiL11UU
   rate = kb * DiL11UU * L
1057. DiL11CU partner binds ligand: DiL11CU <=> DaL11CU
   modifiers: L (raises the rate), DiL11CU
   rate = kb * DiL11CU * L
1058. DiL11LU partner binds ligand: DiL11LU <=> DaL11LU
   modifiers: L (raises the rate), DiL11LU
   rate = kb * DiL11LU * L
1059. DiL11UG partner binds ligand: DiL11UG <=> DaL11UG
   modifiers: L (raises the rate), DiL11UG
   rate = kb * DiL11UG * L
1060. DiL11UL partner binds ligand: DiL11UL <=> DaL11UL
   modifiers: L (raises the rate), DiL11UL
   rate = kb * DiL11UL * L
1061. DiL11CG partner binds ligand: DiL11CG <=> DaL11CG
   modifiers: L (raises the rate), DiL11CG
   rate = kb * DiL11CG * L
1062. DiL11CC partner binds ligand: DiL11CC <=> DaL11CC
   modifiers: L (raises the rate), DiL11CC
   rate = kb * DiL11CC * L
1063. DiL11LG partner binds ligand: DiL11LG <=> DaL11LG
   modifiers: L (raises the rate), DiL11LG
   rate = kb * DiL11LG * L
1064. DiL02UU partner binds ligand: DiL02UU <=> DaL02UU
   modifiers: L (raises the rate), DiL02UU
   rate = kb * DiL02UU * L
1065. DiL02UG partner binds ligand: DiL02UG <=> DaL02UG
   modifiers: L (raises the rate), DiL02UG
   rate = kb * DiL02UG * L
1066. DiL02UL partner binds ligand: DiL02UL <=> DaL02UL
   modifiers: L (raises the rate), DiL02UL
   rate = kb * DiL02UL * L
1067. DiL12UU partner binds ligand: DiL12UU <=> DaL12UU
   modifiers: L (raises the rate), DiL12UU
   rate = kb * DiL12UU * L
1068. DiL12CU partner binds ligand: DiL12CU <=> DaL12CU
   modifiers: L (raises the rate), DiL12CU
   rate = kb * DiL12CU * L
1069. DiL12LU partner binds ligand: DiL12LU <=> DaL12LU
   modifiers: L (raises the rate), DiL12LU
   rate = kb * DiL12LU * L
1070. DiL12UG partner binds ligand: DiL12UG <=> DaL12UG
   modifiers: L (raises the rate), DiL12UG
   rate = kb * DiL12UG * L
1071. DiL12UL partner binds ligand: DiL12UL <=> DaL12UL
   modifiers: L (raises the rate), DiL12UL
   rate = kb * DiL12UL * L
1072. DiL12CG partner binds ligand: DiL12CG <=> DaL12CG
   modifiers: L (raises the rate), DiL12CG
   rate = kb * DiL12CG * L
1073. DiL12CC partner binds ligand: DiL12CC <=> DaL12CC
   modifiers: L (raises the rate), DiL12CC
   rate = kb * DiL12CC * L
1074. DiL12LG partner binds ligand: DiL12LG <=> DaL12LG
   modifiers: L (raises the rate), DiL12LG
   rate = kb * DiL12LG * L
1075. RL00UU dissociates ligand: RL00UU <=> R00UU + L
   modifier: RL00UU
   rate = ku * RL00UU
1076. RL10UU dissociates ligand: RL10UU <=> R10UU + L
   modifier: RL10UU
   rate = ku * RL10UU
1077. RL10CU dissociates ligand: RL10CU <=> R10CU + L
   modifier: RL10CU
   rate = ku * RL10CU
1078. RL10LU dissociates ligand: RL10LU <=> R10LU + L
   modifier: RL10LU
   rate = ku * RL10LU
1079. RL01UU dissociates ligand: RL01UU <=> R01UU + L
   modifier: RL01UU
   rate = ku * RL01UU
1080. RL01UG dissociates ligand: RL01UG <=> R01UG + L
   modifier: RL01UG
   rate = ku * RL01UG
1081. RL01UL dissociates ligand: RL01UL <=> R01UL + L
   modifier: RL01UL
   rate = ku * RL01UL
1082. RL11UU dissociates ligand: RL11UU <=> R11UU + L
   modifier: RL11UU
   rate = ku * RL11UU
1083. RL11CU dissociates ligand: RL11CU <=> R11CU + L
   modifier: RL11CU
   rate = ku * RL11CU
1084. RL11LU dissociates ligand: RL11LU <=> R11LU + L
   modifier: RL11LU
   rate = ku * RL11LU
1085. RL11UG dissociates ligand: RL11UG <=> R11UG + L
   modifier: RL11UG
   rate = ku * RL11UG
1086. RL11UL dissociates ligand: RL11UL <=> R11UL + L
   modifier: RL11UL
   rate = ku * RL11UL
1087. RL11CG dissociates ligand: RL11CG <=> R11CG + L
   modifier: RL11CG
   rate = ku * RL11CG
1088. RL11CC dissociates ligand: RL11CC <=> R11CC + L
   modifier: RL11CC
   rate = ku * RL11CC
1089. RL11LG dissociates ligand: RL11LG <=> R11LG + L
   modifier: RL11LG
   rate = ku * RL11LG
1090. RL02UU dissociates ligand: RL02UU <=> R02UU + L
   modifier: RL02UU
   rate = ku * RL02UU
1091. RL02UG dissociates ligand: RL02UG <=> R02UG + L
   modifier: RL02UG
   rate = ku * RL02UG
1092. RL02UL dissociates ligand: RL02UL <=> R02UL + L
   modifier: RL02UL
   rate = ku * RL02UL
1093. RL12UU dissociates ligand: RL12UU <=> R12UU + L
   modifier: RL12UU
   rate = ku * RL12UU
1094. RL12CU dissociates ligand: RL12CU <=> R12CU + L
   modifier: RL12CU
   rate = ku * RL12CU
1095. RL12LU dissociates ligand: RL12LU <=> R12LU + L
   modifier: RL12LU
   rate = ku * RL12LU
1096. RL12UG dissociates ligand: RL12UG <=> R12UG + L
   modifier: RL12UG
   rate = ku * RL12UG
1097. RL12UL dissociates ligand: RL12UL <=> R12UL + L
   modifier: RL12UL
   rate = ku * RL12UL
1098. RL12CG dissociates ligand: RL12CG <=> R12CG + L
   modifier: RL12CG
   rate = ku * RL12CG
1099. RL12CC dissociates ligand: RL12CC <=> R12CC + L
   modifier: RL12CC
   rate = ku * RL12CC
1100. RL12LG dissociates ligand: RL12LG <=> R12LG + L
   modifier: RL12LG
   rate = ku * RL12LG
1101. RcL00UU dissociates ligand: RcL00UU <=> Rc00UU + L
   modifier: RcL00UU
   rate = k1u * RcL00UU
1102. RcL10UU dissociates ligand: RcL10UU <=> Rc10UU + L
   modifier: RcL10UU
   rate = k1u * RcL10UU
1103. RcL10CU dissociates ligand: RcL10CU <=> Rc10CU + L
   modifier: RcL10CU
   rate = k1u * RcL10CU
1104. RcL10LU dissociates ligand: RcL10LU <=> Rc10LU + L
   modifier: RcL10LU
   rate = k1u * RcL10LU
1105. RcL01UU dissociates ligand: RcL01UU <=> Rc01UU + L
   modifier: RcL01UU
   rate = k1u * RcL01UU
1106. RcL01UG dissociates ligand: RcL01UG <=> Rc01UG + L
   modifier: RcL01UG
   rate = k1u * RcL01UG
1107. RcL01UL dissociates ligand: RcL01UL <=> Rc01UL + L
   modifier: RcL01UL
   rate = k1u * RcL01UL
1108. RcL11UU dissociates ligand: RcL11UU <=> Rc11UU + L
   modifier: RcL11UU
   rate = k1u * RcL11UU
1109. RcL11CU dissociates ligand: RcL11CU <=> Rc11CU + L
   modifier: RcL11CU
   rate = k1u * RcL11CU
1110. RcL11LU dissociates ligand: RcL11LU <=> Rc11LU + L
   modifier: RcL11LU
   rate = k1u * RcL11LU
1111. RcL11UG dissociates ligand: RcL11UG <=> Rc11UG + L
   modifier: RcL11UG
   rate = k1u * RcL11UG
1112. RcL11UL dissociates ligand: RcL11UL <=> Rc11UL + L
   modifier: RcL11UL
   rate = k1u * RcL11UL
1113. RcL11CG dissociates ligand: RcL11CG <=> Rc11CG + L
   modifier: RcL11CG
   rate = k1u * RcL11CG
1114. RcL11CC dissociates ligand: RcL11CC <=> Rc11CC + L
   modifier: RcL11CC
   rate = k1u * RcL11CC
1115. RcL11LG dissociates ligand: RcL11LG <=> Rc11LG + L
   modifier: RcL11LG
   rate = k1u * RcL11LG
1116. RcL02UU dissociates ligand: RcL02UU <=> Rc02UU + L
   modifier: RcL02UU
   rate = k1u * RcL02UU
1117. RcL02UG dissociates ligand: RcL02UG <=> Rc02UG + L
   modifier: RcL02UG
   rate = k1u * RcL02UG
1118. RcL02UL dissociates ligand: RcL02UL <=> Rc02UL + L
   modifier: RcL02UL
   rate = k1u * RcL02UL
1119. RcL12UU dissociates ligand: RcL12UU <=> Rc12UU + L
   modifier: RcL12UU
   rate = k1u * RcL12UU
1120. RcL12CU dissociates ligand: RcL12CU <=> Rc12CU + L
   modifier: RcL12CU
   rate = k1u * RcL12CU
1121. RcL12LU dissociates ligand: RcL12LU <=> Rc12LU + L
   modifier: RcL12LU
   rate = k1u * RcL12LU
1122. RcL12UG dissociates ligand: RcL12UG <=> Rc12UG + L
   modifier: RcL12UG
   rate = k1u * RcL12UG
1123. RcL12UL dissociates ligand: RcL12UL <=> Rc12UL + L
   modifier: RcL12UL
   rate = k1u * RcL12UL
1124. RcL12CG dissociates ligand: RcL12CG <=> Rc12CG + L
   modifier: RcL12CG
   rate = k1u * RcL12CG
1125. RcL12CC dissociates ligand: RcL12CC <=> Rc12CC + L
   modifier: RcL12CC
   rate = k1u * RcL12CC
1126. RcL12LG dissociates ligand: RcL12LG <=> Rc12LG + L
   modifier: RcL12LG
   rate = k1u * RcL12LG
1127. DaL00UU partner dissociates its ligand: DaL00UU <=> DiL00UU
   modifier: DaL00UU
   rate = ku * DaL00UU
1128. DaL10UU partner dissociates its ligand: DaL10UU <=> DiL10UU
   modifier: DaL10UU
   rate = ku * DaL10UU
1129. DaL10CU partner dissociates its ligand: DaL10CU <=> DiL10CU
   modifier: DaL10CU
   rate = ku * DaL10CU
1130. DaL10LU partner dissociates its ligand: DaL10LU <=> DiL10LU
   modifier: DaL10LU
   rate = ku * DaL10LU
1131. DaL01UU partner dissociates its ligand: DaL01UU <=> DiL01UU
   modifier: DaL01UU
   rate = ku * DaL01UU
1132. DaL01UG partner dissociates its ligand: DaL01UG <=> DiL01UG
   modifier: DaL01UG
   rate = ku * DaL01UG
1133. DaL01UL partner dissociates its ligand: DaL01UL <=> DiL01UL
   modifier: DaL01UL
   rate = ku * DaL01UL
1134. DaL11UU partner dissociates its ligand: DaL11UU <=> DiL11UU
   modifier: DaL11UU
   rate = ku * DaL11UU
1135. DaL11CU partner dissociates its ligand: DaL11CU <=> DiL11CU
   modifier: DaL11CU
   rate = ku * DaL11CU
1136. DaL11LU partner dissociates its ligand: DaL11LU <=> DiL11LU
   modifier: DaL11LU
   rate = ku * DaL11LU
1137. DaL11UG partner dissociates its ligand: DaL11UG <=> DiL11UG
   modifier: DaL11UG
   rate = ku * DaL11UG
1138. DaL11UL partner dissociates its ligand: DaL11UL <=> DiL11UL
   modifier: DaL11UL
   rate = ku * DaL11UL
1139. DaL11CG partner dissociates its ligand: DaL11CG <=> DiL11CG
   modifier: DaL11CG
   rate = ku * DaL11CG
1140. DaL11CC partner dissociates its ligand: DaL11CC <=> DiL11CC
   modifier: DaL11CC
   rate = ku * DaL11CC
1141. DaL11LG partner dissociates its ligand: DaL11LG <=> DiL11LG
   modifier: DaL11LG
   rate = ku * DaL11LG
1142. DaL02UU partner dissociates its ligand: DaL02UU <=> DiL02UU
   modifier: DaL02UU
   rate = ku * DaL02UU
1143. DaL02UG partner dissociates its ligand: DaL02UG <=> DiL02UG
   modifier: DaL02UG
   rate = ku * DaL02UG
1144. DaL02UL partner dissociates its ligand: DaL02UL <=> DiL02UL
   modifier: DaL02UL
   rate = ku * DaL02UL
1145. DaL12UU partner dissociates its ligand: DaL12UU <=> DiL12UU
   modifier: DaL12UU
   rate = ku * DaL12UU
1146. DaL12CU partner dissociates its ligand: DaL12CU <=> DiL12CU
   modifier: DaL12CU
   rate = ku * DaL12CU
1147. DaL12LU partner dissociates its ligand: DaL12LU <=> DiL12LU
   modifier: DaL12LU
   rate = ku * DaL12LU
1148. DaL12UG partner dissociates its ligand: DaL12UG <=> DiL12UG
   modifier: DaL12UG
   rate = ku * DaL12UG
1149. DaL12UL partner dissociates its ligand: DaL12UL <=> DiL12UL
   modifier: DaL12UL
   rate = ku * DaL12UL
1150. DaL12CG partner dissociates its ligand: DaL12CG <=> DiL12CG
   modifier: DaL12CG
   rate = ku * DaL12CG
1151. DaL12CC partner dissociates its ligand: DaL12CC <=> DiL12CC
   modifier: DaL12CC
   rate = ku * DaL12CC
1152. DaL12LG partner dissociates its ligand: DaL12LG <=> DiL12LG
   modifier: DaL12LG
   rate = ku * DaL12LG
1153. DaL00UU dissociates its ligand: DaL00UU <=> Da00UU + L
   modifier: DaL00UU
   rate = ku * DaL00UU
1154. DaL10UU dissociates its ligand: DaL10UU <=> Da10UU + L
   modifier: DaL10UU
   rate = ku * DaL10UU
1155. DaL10CU dissociates its ligand: DaL10CU <=> Da10CU + L
   modifier: DaL10CU
   rate = ku * DaL10CU
1156. DaL10LU dissociates its ligand: DaL10LU <=> Da10LU + L
   modifier: DaL10LU
   rate = ku * DaL10LU
1157. DaL01UU dissociates its ligand: DaL01UU <=> Da01UU + L
   modifier: DaL01UU
   rate = ku * DaL01UU
1158. DaL01UG dissociates its ligand: DaL01UG <=> Da01UG + L
   modifier: DaL01UG
   rate = ku * DaL01UG
1159. DaL01UL dissociates its ligand: DaL01UL <=> Da01UL + L
   modifier: DaL01UL
   rate = ku * DaL01UL
1160. DaL11UU dissociates its ligand: DaL11UU <=> Da11UU + L
   modifier: DaL11UU
   rate = ku * DaL11UU
1161. DaL11CU dissociates its ligand: DaL11CU <=> Da11CU + L
   modifier: DaL11CU
   rate = ku * DaL11CU
1162. DaL11LU dissociates its ligand: DaL11LU <=> Da11LU + L
   modifier: DaL11LU
   rate = ku * DaL11LU
1163. DaL11UG dissociates its ligand: DaL11UG <=> Da11UG + L
   modifier: DaL11UG
   rate = ku * DaL11UG
1164. DaL11UL dissociates its ligand: DaL11UL <=> Da11UL + L
   modifier: DaL11UL
   rate = ku * DaL11UL
1165. DaL11CG dissociates its ligand: DaL11CG <=> Da11CG + L
   modifier: DaL11CG
   rate = ku * DaL11CG
1166. DaL11CC dissociates its ligand: DaL11CC <=> Da11CC + L
   modifier: DaL11CC
   rate = ku * DaL11CC
1167. DaL11LG dissociates its ligand: DaL11LG <=> Da11LG + L
   modifier: DaL11LG
   rate = ku * DaL11LG
1168. DaL02UU dissociates its ligand: DaL02UU <=> Da02UU + L
   modifier: DaL02UU
   rate = ku * DaL02UU
1169. DaL02UG dissociates its ligand: DaL02UG <=> Da02UG + L
   modifier: DaL02UG
   rate = ku * DaL02UG
1170. DaL02UL dissociates its ligand: DaL02UL <=> Da02UL + L
   modifier: DaL02UL
   rate = ku * DaL02UL
1171. DaL12UU dissociates its ligand: DaL12UU <=> Da12UU + L
   modifier: DaL12UU
   rate = ku * DaL12UU
1172. DaL12CU dissociates its ligand: DaL12CU <=> Da12CU + L
   modifier: DaL12CU
   rate = ku * DaL12CU
1173. DaL12LU dissociates its ligand: DaL12LU <=> Da12LU + L
   modifier: DaL12LU
   rate = ku * DaL12LU
1174. DaL12UG dissociates its ligand: DaL12UG <=> Da12UG + L
   modifier: DaL12UG
   rate = ku * DaL12UG
1175. DaL12UL dissociates its ligand: DaL12UL <=> Da12UL + L
   modifier: DaL12UL
   rate = ku * DaL12UL
1176. DaL12CG dissociates its ligand: DaL12CG <=> Da12CG + L
   modifier: DaL12CG
   rate = ku * DaL12CG
1177. DaL12CC dissociates its ligand: DaL12CC <=> Da12CC + L
   modifier: DaL12CC
   rate = ku * DaL12CC
1178. DaL12LG dissociates its ligand: DaL12LG <=> Da12LG + L
   modifier: DaL12LG
   rate = ku * DaL12LG
1179. Da00UU partner dissociates its ligand: Da00UU <=> Di00UU
   modifier: Da00UU
   rate = ku * Da00UU
1180. Da10UU partner dissociates its ligand: Da10UU <=> Di10UU
   modifier: Da10UU
   rate = ku * Da10UU
1181. Da10CU partner dissociates its ligand: Da10CU <=> Di10CU
   modifier: Da10CU
   rate = ku * Da10CU
1182. Da10LU partner dissociates its ligand: Da10LU <=> Di10LU
   modifier: Da10LU
   rate = ku * Da10LU
1183. Da01UU partner dissociates its ligand: Da01UU <=> Di01UU
   modifier: Da01UU
   rate = ku * Da01UU
1184. Da01UG partner dissociates its ligand: Da01UG <=> Di01UG
   modifier: Da01UG
   rate = ku * Da01UG
1185. Da01UL partner dissociates its ligand: Da01UL <=> Di01UL
   modifier: Da01UL
   rate = ku * Da01UL
1186. Da11UU partner dissociates its ligand: Da11UU <=> Di11UU
   modifier: Da11UU
   rate = ku * Da11UU
1187. Da11CU partner dissociates its ligand: Da11CU <=> Di11CU
   modifier: Da11CU
   rate = ku * Da11CU
1188. Da11LU partner dissociates its ligand: Da11LU <=> Di11LU
   modifier: Da11LU
   rate = ku * Da11LU
1189. Da11UG partner dissociates its ligand: Da11UG <=> Di11UG
   modifier: Da11UG
   rate = ku * Da11UG
1190. Da11UL partner dissociates its ligand: Da11UL <=> Di11UL
   modifier: Da11UL
   rate = ku * Da11UL
1191. Da11CG partner dissociates its ligand: Da11CG <=> Di11CG
   modifier: Da11CG
   rate = ku * Da11CG
1192. Da11CC partner dissociates its ligand: Da11CC <=> Di11CC
   modifier: Da11CC
   rate = ku * Da11CC
1193. Da11LG partner dissociates its ligand: Da11LG <=> Di11LG
   modifier: Da11LG
   rate = ku * Da11LG
1194. Da02UU partner dissociates its ligand: Da02UU <=> Di02UU
   modifier: Da02UU
   rate = ku * Da02UU
1195. Da02UG partner dissociates its ligand: Da02UG <=> Di02UG
   modifier: Da02UG
   rate = ku * Da02UG
1196. Da02UL partner dissociates its ligand: Da02UL <=> Di02UL
   modifier: Da02UL
   rate = ku * Da02UL
1197. Da12UU partner dissociates its ligand: Da12UU <=> Di12UU
   modifier: Da12UU
   rate = ku * Da12UU
1198. Da12CU partner dissociates its ligand: Da12CU <=> Di12CU
   modifier: Da12CU
   rate = ku * Da12CU
1199. Da12LU partner dissociates its ligand: Da12LU <=> Di12LU
   modifier: Da12LU
   rate = ku * Da12LU
1200. Da12UG partner dissociates its ligand: Da12UG <=> Di12UG
   modifier: Da12UG
   rate = ku * Da12UG
1201. Da12UL partner dissociates its ligand: Da12UL <=> Di12UL
   modifier: Da12UL
   rate = ku * Da12UL
1202. Da12CG partner dissociates its ligand: Da12CG <=> Di12CG
   modifier: Da12CG
   rate = ku * Da12CG
1203. Da12CC partner dissociates its ligand: Da12CC <=> Di12CC
   modifier: Da12CC
   rate = ku * Da12CC
1204. Da12LG partner dissociates its ligand: Da12LG <=> Di12LG
   modifier: Da12LG
   rate = ku * Da12LG
1205. DiL00UU dissociates its ligand: DiL00UU <=> Di00UU + L
   modifier: DiL00UU
   rate = ku * DiL00UU
1206. DiL10UU dissociates its ligand: DiL10UU <=> Di10UU + L
   modifier: DiL10UU
   rate = ku * DiL10UU
1207. DiL10CU dissociates its ligand: DiL10CU <=> Di10CU + L
   modifier: DiL10CU
   rate = ku * DiL10CU
1208. DiL10LU dissociates its ligand: DiL10LU <=> Di10LU + L
   modifier: DiL10LU
   rate = ku * DiL10LU
1209. DiL01UU dissociates its ligand: DiL01UU <=> Di01UU + L
   modifier: DiL01UU
   rate = ku * DiL01UU
1210. DiL01UG dissociates its ligand: DiL01UG <=> Di01UG + L
   modifier: DiL01UG
   rate = ku * DiL01UG
1211. DiL01UL dissociates its ligand: DiL01UL <=> Di01UL + L
   modifier: DiL01UL
   rate = ku * DiL01UL
1212. DiL11UU dissociates its ligand: DiL11UU <=> Di11UU + L
   modifier: DiL11UU
   rate = ku * DiL11UU
1213. DiL11CU dissociates its ligand: DiL11CU <=> Di11CU + L
   modifier: DiL11CU
   rate = ku * DiL11CU
1214. DiL11LU dissociates its ligand: DiL11LU <=> Di11LU + L
   modifier: DiL11LU
   rate = ku * DiL11LU
1215. DiL11UG dissociates its ligand: DiL11UG <=> Di11UG + L
   modifier: DiL11UG
   rate = ku * DiL11UG
1216. DiL11UL dissociates its ligand: DiL11UL <=> Di11UL + L
   modifier: DiL11UL
   rate = ku * DiL11UL
1217. DiL11CG dissociates its ligand: DiL11CG <=> Di11CG + L
   modifier: DiL11CG
   rate = ku * DiL11CG
1218. DiL11CC dissociates its ligand: DiL11CC <=> Di11CC + L
   modifier: DiL11CC
   rate = ku * DiL11CC
1219. DiL11LG dissociates its ligand: DiL11LG <=> Di11LG + L
   modifier: DiL11LG
   rate = ku * DiL11LG
1220. DiL02UU dissociates its ligand: DiL02UU <=> Di02UU + L
   modifier: DiL02UU
   rate = ku * DiL02UU
1221. DiL02UG dissociates its ligand: DiL02UG <=> Di02UG + L
   modifier: DiL02UG
   rate = ku * DiL02UG
1222. DiL02UL dissociates its ligand: DiL02UL <=> Di02UL + L
   modifier: DiL02UL
   rate = ku * DiL02UL
1223. DiL12UU dissociates its ligand: DiL12UU <=> Di12UU + L
   modifier: DiL12UU
   rate = ku * DiL12UU
1224. DiL12CU dissociates its ligand: DiL12CU <=> Di12CU + L
   modifier: DiL12CU
   rate = ku * DiL12CU
1225. DiL12LU dissociates its ligand: DiL12LU <=> Di12LU + L
   modifier: DiL12LU
   rate = ku * DiL12LU
1226. DiL12UG dissociates its ligand: DiL12UG <=> Di12UG + L
   modifier: DiL12UG
   rate = ku * DiL12UG
1227. DiL12UL dissociates its ligand: DiL12UL <=> Di12UL + L
   modifier: DiL12UL
   rate = ku * DiL12UL
1228. DiL12CG dissociates its ligand: DiL12CG <=> Di12CG + L
   modifier: DiL12CG
   rate = ku * DiL12CG
1229. DiL12CC dissociates its ligand: DiL12CC <=> Di12CC + L
   modifier: DiL12CC
   rate = ku * DiL12CC
1230. DiL12LG dissociates its ligand: DiL12LG <=> Di12LG + L
   modifier: DiL12LG
   rate = ku * DiL12LG
1231. R00UU dimerizes to  Di00UU: R00UU <=> Di00UU
   modifiers: SumM (raises the rate), R00UU
   rate = kbDIM * R00UU * SumM
1232. R10UU dimerizes to  Di10UU: R10UU <=> Di10UU
   modifiers: SumM (raises the rate), R10UU
   rate = kbDIM * R10UU * SumM
1233. R10CU dimerizes to  Di10CU: R10CU <=> Di10CU
   modifiers: SumM (raises the rate), R10CU
   rate = kbDIM * R10CU * SumM
1234. R10LU dimerizes to  Di10LU: R10LU <=> Di10LU
   modifiers: SumM (raises the rate), R10LU
   rate = kbDIM * R10LU * SumM
1235. R01UU dimerizes to  Di01UU: R01UU <=> Di01UU
   modifiers: SumM (raises the rate), R01UU
   rate = kbDIM * R01UU * SumM
1236. R01UG dimerizes to  Di01UG: R01UG <=> Di01UG
   modifiers: SumM (raises the rate), R01UG
   rate = kbDIM * R01UG * SumM
1237. R01UL dimerizes to  Di01UL: R01UL <=> Di01UL
   modifiers: SumM (raises the rate), R01UL
   rate = kbDIM * R01UL * SumM
1238. R11UU dimerizes to  Di11UU: R11UU <=> Di11UU
   modifiers: SumM (raises the rate), R11UU
   rate = kbDIM * R11UU * SumM
1239. R11CU dimerizes to  Di11CU: R11CU <=> Di11CU
   modifiers: SumM (raises the rate), R11CU
   rate = kbDIM * R11CU * SumM
1240. R11LU dimerizes to  Di11LU: R11LU <=> Di11LU
   modifiers: SumM (raises the rate), R11LU
   rate = kbDIM * R11LU * SumM
1241. R11UG dimerizes to  Di11UG: R11UG <=> Di11UG
   modifiers: SumM (raises the rate), R11UG
   rate = kbDIM * R11UG * SumM
1242. R11UL dimerizes to  Di11UL: R11UL <=> Di11UL
   modifiers: SumM (raises the rate), R11UL
   rate = kbDIM * R11UL * SumM
1243. R11CG dimerizes to  Di11CG: R11CG <=> Di11CG
   modifiers: SumM (raises the rate), R11CG
   rate = kbDIM * R11CG * SumM
1244. R11CC dimerizes to  Di11CC: R11CC <=> Di11CC
   modifiers: SumM (raises the rate), R11CC
   rate = kbDIM * R11CC * SumM
1245. R11LG dimerizes to  Di11LG: R11LG <=> Di11LG
   modifiers: SumM (raises the rate), R11LG
   rate = kbDIM * R11LG * SumM
1246. R02UU dimerizes to  Di02UU: R02UU <=> Di02UU
   modifiers: SumM (raises the rate), R02UU
   rate = kbDIM * R02UU * SumM
1247. R02UG dimerizes to  Di02UG: R02UG <=> Di02UG
   modifiers: SumM (raises the rate), R02UG
   rate = kbDIM * R02UG * SumM
1248. R02UL dimerizes to  Di02UL: R02UL <=> Di02UL
   modifiers: SumM (raises the rate), R02UL
   rate = kbDIM * R02UL * SumM
1249. R12UU dimerizes to  Di12UU: R12UU <=> Di12UU
   modifiers: SumM (raises the rate), R12UU
   rate = kbDIM * R12UU * SumM
1250. R12CU dimerizes to  Di12CU: R12CU <=> Di12CU
   modifiers: SumM (raises the rate), R12CU
   rate = kbDIM * R12CU * SumM
1251. R12LU dimerizes to  Di12LU: R12LU <=> Di12LU
   modifiers: SumM (raises the rate), R12LU
   rate = kbDIM * R12LU * SumM
1252. R12UG dimerizes to  Di12UG: R12UG <=> Di12UG
   modifiers: SumM (raises the rate), R12UG
   rate = kbDIM * R12UG * SumM
1253. R12UL dimerizes to  Di12UL: R12UL <=> Di12UL
   modifiers: SumM (raises the rate), R12UL
   rate = kbDIM * R12UL * SumM
1254. R12CG dimerizes to  Di12CG: R12CG <=> Di12CG
   modifiers: SumM (raises the rate), R12CG
   rate = kbDIM * R12CG * SumM
1255. R12CC dimerizes to  Di12CC: R12CC <=> Di12CC
   modifiers: SumM (raises the rate), R12CC
   rate = kbDIM * R12CC * SumM
1256. R12LG dimerizes to  Di12LG: R12LG <=> Di12LG
   modifiers: SumM (raises the rate), R12LG
   rate = kbDIM * R12LG * SumM
1257. R00UU dimerizes to  Da00UU: R00UU <=> Da00UU
   modifiers: SumML (raises the rate), R00UU
   rate = kbDIM * R00UU * SumML
1258. R10UU dimerizes to  Da10UU: R10UU <=> Da10UU
   modifiers: SumML (raises the rate), R10UU
   rate = kbDIM * R10UU * SumML
1259. R10CU dimerizes to  Da10CU: R10CU <=> Da10CU
   modifiers: SumML (raises the rate), R10CU
   rate = kbDIM * R10CU * SumML
1260. R10LU dimerizes to  Da10LU: R10LU <=> Da10LU
   modifiers: SumML (raises the rate), R10LU
   rate = kbDIM * R10LU * SumML
1261. R01UU dimerizes to  Da01UU: R01UU <=> Da01UU
   modifiers: SumML (raises the rate), R01UU
   rate = kbDIM * R01UU * SumML